MNXR166415: reaction in the MetaNetX namespace

Reaction: (2E)-geranyl diphosphate (MNXM100) = diphosphate (MNXM11) + beta-pinene (MNXM734448)
Mass and charge balanced.

The same reaction in each source database:
- Rhea 25666: (2E)-geranyl diphosphate = beta-pinene + diphosphate
